Pathway: AMP biosynthesis via de novo pathway
Organism: Vesicomyosocius okutanii subsp. Calyptogena okutanii (strain HA)

Class: Purine metabolism

Sub-pathway: AMP from IMP
Step 1 of 2: Adenylosuccinate synthetase, gene purA (COSY_0487), UniProt A5CWQ5, EC 6.3.4.4
  IMP + L-aspartate + GTP = N(6)-(1,2-dicarboxyethyl)-AMP + GDP + phosphate + 2 H(+) [RHEA:15753]
  Cofactors: Mg(2+)
  Location: Cytoplasm
  Evidence for the pathway: by sequence model
